L-threonine biosynthesis in Rhizobium meliloti (strain 1021) (Ensifer meliloti) (Sinorhizobium meliloti)

Class: Amino-acid biosynthesis

Sub-pathway: L-threonine from L-aspartate
Step 4 of 5: Homoserine kinase, gene thrB (R00913), UniProt Q92RG1, EC 2.7.1.39
  L-homoserine + ATP = O-phospho-L-homoserine + ADP + H(+) [RHEA:13985]
  Evidence for the pathway: by sequence model
